Pathway: 7,8-dihydroneopterin triphosphate biosynthesis
Organism: Sulfurisphaera tokodaii (strain DSM 16993 / JCM 10545 / NBRC 100140 / 7) (Sulfolobus tokodaii)

Class: Cofactor biosynthesis

Sub-pathway: 7,8-dihydroneopterin triphosphate from GTP
Step 1 of 1: GTP cyclohydrolase 1, gene folE (STK_13850), UniProt Q971G9, EC 3.5.4.16
  GTP + H2O = 7,8-dihydroneopterin 3'-triphosphate + formate + H(+) [RHEA:17473]
  Evidence for the pathway: by sequence model
